BIRT 377
Homo sapiens, Comparative Toxicogenomics Database, MeSH C400461

Effects on cell and tissue processes:
- BIRT 377 results in decreased cell-cell adhesion, in Killer Cells, Natural, Cell Line (PMID 27940100)
- BIRT 377 results in decreased natural killer cell mediated cytotoxicity directed against tumor cell target, in Killer Cells, Natural, Cell Line (PMID 27940100)
